MNXR153255: Precorrin-5 C1-methyltransferase

Reaction: S-adenosyl-L-homocysteine + precorrin-6A + acetaldehyde = S-adenosyl-L-methionine + Cobalt-precorrin 5 + H2O
Not balanced or not checked.
Compounds:
- S-adenosyl-L-homocysteine (MNXM1102167; chebi:57856), C14H20N6O5S, charge 0, SMILES NC1=NC=NC2=C1N=CN2[C@@H]1O[C@H](CSCC[C@H]([NH3+])C(=O)[O-])[C@@H](O)[C@H]1O
- precorrin-6A (MNXM1368320; chebi:77872), C44H47N4O16, charge -7, SMILES C[C@]1(CCC(=O)[O-])C2=NC(=C1CC(=O)[O-])[C@]1(C)N/C(=C\C3=[NH+]C(=C(CCC(=O)[O-])[C@]3(C)CC(=O)[O-])C[C@]3(C)N=C(C2)C(CCC(=O)[O-])=C3CC(=O)[O-])[C@@H](CCC(=O)[O-])[C@]1(C)CC(=O)[O-]
- acetaldehyde (MNXM75; chebi:15343), C2H4O, charge 0, SMILES CC=O
- S-adenosyl-L-methionine (MNXM1363767; chebi:59789), C15H23N6O5S, charge 1, SMILES C[S+](CC[C@H]([NH3+])C(=O)[O-])C[C@H]1O[C@@H](N2C=NC3=C2N=CN=C3N)[C@H](O)[C@@H]1O
- Cobalt-precorrin 5 (MNXM736806; biggM:copre5), C45H53CoN4O16, charge 1, SMILES CC1OC(=O)C[C@@]2(C)[C@H](CCC(=O)O)C3=CC4=NC(=C(CCC(=O)O)[C@]4(C)CC(=O)O)C[C@]4(C)N=C(/C=C5\N=C(C(CC(=O)O)[C@@]5(C)CCC(=O)O)C12[N-]3)C(CCC(=O)O)=C4CC(=O)O.[Co+2]
- H2O (WATER; mnx:WATER), H2O, charge 0, SMILES [H]O[H]
EC numbers: 2.1.1.-

The same reaction in each source database:
- BiGG CPC5MT (Precorrin-5 C1-methyltransferase): Acetaldehyde + S-Adenosyl-L-homocysteine + H+ + Cobalt-precorrin 6 = S-Adenosyl-L-methionine + H2O H2O + Cobalt-precorrin 5
